Pathway: N-acetylneuraminate degradation
Organism: Bacillus cytotoxicus (strain DSM 22905 / CIP 110041 / 391-98 / NVH 391-98)

Class: Amino-sugar metabolism

Sub-pathway: D-fructose 6-phosphate from N-acetylneuraminate
Step 5 of 5: Glucosamine-6-phosphate deaminase, gene nagB (Bcer98_2753), UniProt A7GS78, EC 3.5.99.6
  alpha-D-glucosamine 6-phosphate + H2O = beta-D-fructose 6-phosphate + NH4(+) [RHEA:12172]
  Function: Catalyzes the reversible isomerization-deamination of glucosamine 6-phosphate (GlcN6P) to form fructose 6-phosphate (Fru6P) and ammonium ion.
  Evidence for the pathway: by sequence model
